Increase, Premature molting
Key event 1524, AOP-Wiki

Level of organisation: Individual
Component: process ecdysis, chitin-based cuticle (GO:0018990), action decreased
Upstream events: Decrease, Digestion of old cuticle; Decrease, Cuticular chitin content
Downstream events: Increase, Mortality
Taxa (evidence): Pieris brassicae (high), Lucilia cuprina (high)
Life stages: Larvae (high), Juvenile (high), Adult (moderate)
Sex: Unspecific (moderate)

Part of:
- Chitinase inhibition leading to mortality (AOP 358, as key event)
- Chitobiase inhibition leading to mortality (AOP 359, as key event)
- Chitin synthase 1 inhibition leading to mortality (AOP 360, as key event)
- Sulfonylureareceptor binding leading to mortality (AOP 361, as key event)
- Ecdysone receptor antagonism leading to mortality via inhibition of chitin synthase 1 (AOP 606, as adverse outcome)

How it works:
This key event is measured on the level of the individual. In order to grow and develop, arthropods need to shed their exoskeleton periodically (molting) (Heming 2018). During molting, the newly secreted cuticle is subject to mechanical stress associated and therefore needs to possess enough structural and functional integrity. The ecdysis motor program, which constitutes the behavioral part of the cuticle shedding requires the newly secreted cuticle to possess a certain strength to support for muscular force in order to shed the old cuticle (Ewer 2005). Cuticular integrity is also important after ecdysis, as insects and crustaceans expand their new cuticle by increasing internal pressure by swallowing air and water, respectively. This happens in order to expand and provide stability to the new cuticle until it is hardened (tanned) (Clarke 1957; Lee 1961; Dall et al. 1978; deFur et al. 1985). If arthropods are not able to molt properly, the organism will eventually die. Premature molting describes the unsuccessful molting where the organism is not able to shed the old cuticle, but also other effects related to molting in an immature stage where the new cuticle is not mature enough for the molt, such as rupture of the new cuticle and associated desiccation, deformities, higher susceptibility to pathogens or impaired locomotion. Specific effects observed are animals stuck in their exuviae (Wang et al., 2019), and if molting can be completed despite an immature cuticle, animals might be smaller and die at subsequent molts (Arakawa et al., 2008; Chen et al., 2008; Mohammed et al., 2017).

How it is measured or detected:
Premature molting can be determined by observation. No standardized tests for the endpoint of molting exist to date. However, during an OECD 202 Daphnia sp. Acute immobilization test (OECD 2004), the cumulative number of molts can be assessed as an additional endpoint. Molting can also be assessed during a OECD 211 Daphnia sp. Reproduction test (OECD 2012), as proposed previously (OECD 2003). One could even prolong the test to 96h to get a clearer result of this endpoint. Additionally, one could apply histopathological methods to monitor the maturity of the newly synthesized cuticle (e.g. thickness of procuticle).

Taxonomic applicability:
Taxonomic: Effect data for the occurrence of this KE exist from Pieris brassicae and Lucilia cuprina. However, all arthropods undergo molting, so it is highly likely that this KE is applicable to the whole phylum of arthropods.
Life stage: This KE is applicable for organisms that undergo molting in order to grow and develop, namely larval stages of insects and all life stages of crustaceans and arachnids.
Sex: This KE is applicable to all sexes.
Chemical: Substances known to induce premature molting are of the family of pyrimidine nucleosides (e.g. polyoxin D and nikkomycin Z) (Gijswijt et al. 1979; Tellam et al. 2000; Arakawa et al. 2008).

References:
Arakawa T, Yukuhiro F, Noda H. 2008. Insecticidal effect of a fungicide containing polyoxin B on the larvae of Bombyx mori (Lepidoptera: Bombycidae), Mamestra brassicae, Mythimna separata, and Spodoptera litura (Lepidoptera: Noctuidae). Appl Entomol Zool. 43(2):173–181. doi:10.1303/aez.2008.173.
Chen, X.; Tian, H.; Zou, L.; Tang, B.; Hu, J.; Zhang, W. Disruption of Spodoptera Exigua Larval Development by Silencing Chitin Synthase Gene A with RNA Interference. Bull. Entomol. Res. 2008, 98 (6), 613–619. https://doi.org/10.1017/S0007485308005932.
Clarke KU. 1957. On the Increase in Linear Size During Growth in Locusta Migratoria L. Proc R Entomol Soc London Ser A, Gen Entomol. 32(1–
3):35–39. doi:10.1111/j.1365-3032.1957.tb00361.x.
Dall W, Smith DM, Press B. 1978. Water uptake at ecdysis in the western rock lobster. J Exp Mar Bio Ecol. 35(1960). doi:10.1016/0022-
0981(78)90074-6.
deFur PL, Mangum CP, McMahon BR. 1985. Cardiovascular and Ventilatory Changes During Ecdysis in the Blue Crab Callinectes Sapidus
Rathbun. J Crustac Biol. 5(2):207–215. doi:10.2307/1547867.
Ewer J. 2005. How the ecdysozoan changed its coat. PLoS Biol. 3(10):1696–1699. doi:10.1371/journal.pbio.0030349.
Gijswijt MJ, Deul DH, de Jong BJ. 1979. Inhibition of chitin synthesis by benzoyl-phenylurea insecticides, III. Similarity in action in Pieris brassicae (L.) with Polyoxin D. Pestic Biochem Physiol. 12(1):87–94. doi:10.1016/0048-3575(79)90098-1.
Heming BS. 2018. Insect development and evolution. Ithaca: Cornell University Press.
Mohammed, A. M. A.; DIab, M. R.; Abdelsattar, M.; Khalil, S. M. S. Characterization and RNAi-Mediated Knockdown of Chitin Synthase A in the Potato Tuber Moth, Phthorimaea Operculella. Sci. Rep. 2017, 7 (1), 1–12. https://doi.org/10.1038/s41598-017-09858-y.
Lee RM. 1961. The variation of blood volume with age in the desert locust (Schistocerca gregaria Forsk.). J Insect Physiol. 6(1):36–51.
doi:10.1016/0022-1910(61)90090-7.
OECD (2003), Proposal for an Enhanced Test Guideline. Daphnia magna Reproduction Test. Draft OECD Guidel. Test. Chem. Enhanc. Tech. Guid. Doc. 211 21.
OECD (2004), Test No. 202: Daphnia sp. Acute Immobilisation Test, OECD Guidelines for the Testing of Chemicals, Section 2, OECD Publishing, Paris, https://doi.org/10.1787/9789264069947-en.
OECD (2012), Test No. 211: Daphnia magna Reproduction Test, OECD Guidelines for the Testing of Chemicals, Section 2, OECD Publishing, Paris, https://doi.org/10.1787/9789264185203-en.
Tellam RL, Vuocolo T, Johnson SE, Jarmey J, Pearson RD. 2000. Insect chitin synthase. cDNA sequence, gene organization and expression. Eur J Biochem. 267(19):6025–6043. doi:10.1046/j.1432-1327.2000.01679.x.
Wang, Z.; Yang, H.; Zhou, C.; Yang, W. J.; Jin, D. C.; Long, G. Y. Molecular Cloning, Expression, and Functional Analysis of the Chitin Synthase 1 Gene and Its Two Alternative Splicing Variants in the White-Backed Planthopper, Sogatella Furcifera (Hemiptera: Delphacidae). Sci. Rep. 2019, 9 (1), 1–14. https://doi.org/10.1038/s41598-018-37488-5.